ARHGAP26 (Homo sapiens): relations recorded in Comparative Toxicogenomics Database
Pathway Commons computed the links between genes from records about chemicals. Many just mean that two genes share a chemical or a treatment in the cited papers.

ARHGAP26 has its expression controlled by EGF [PMID 24758408].
ARHGAP26 has its state changed by AQP7 [PMID 11972053, 32406909]; AQP9 [PMID 11972053, 19341753, 32406909]; AS3MT [PMID 28537708, 32406909]; CTSL [PMID 23968587, 32406909]; GSTO1 [PMID 16930657, 32406909]; PNP [PMID 12928150, 19248796, 32406909]; SLCO1B1 [PMID 16479312, 32406909].
ARHGAP26 is affected by (-)-demecolcine [PMID 23649840]; 17beta-estradiol [PMID 22574217, 23019147, 24758408, 31614463, 36828454]; 2,2',4,4'-Tetrabromodiphenyl ether [PMID 31675489]; 2,3,7,8-tetrachlorodibenzodioxine [PMID 21296121, 33387578]; 2,4,6-tribromophenol [PMID 31675489]; 2,4-dibromophenyl 2,4,6-tribromophenyl ether [PMID 31675489]; 2-palmitoylglycerol [PMID 37199045]; Aflatoxin B2 alpha [PMID 30157460]; Arsenic [PMID 25304211]; Arsenic Trioxide [PMID 15894607]; CGP 52608 [PMID 28238834]; CH-223191 [PMID 28655636]; Copper [PMID 20971185]; FR900359 [PMID 37730182]; Lactic Acid [PMID 30851411]; acrolein [PMID 32699268]; aflatoxin B1 [PMID 19770486, 21641981]; all-trans-retinoic acid [PMID 15894607, 33167477]; alpha-pinene [PMID 32699268]; arsenite(3-) [PMID 32406909]; avobenzone [PMID 31016361]; benzo[a]pyrene [PMID 19770486, 20064835, 20106945, 21632981, 21715664, 26238291 and 1 more]; benzo[a]pyrene diol epoxide I [PMID 26238291]; benzo[e]pyrene [PMID 30157460]; beryllium sulfate [PMID 35679967].
ARHGAP26 is affected by bisphenol A [PMID 18007998, 25181051, 26063408, 29161229, 31601247, 31675489 and 2 more]; cadmium atom [PMID 35301059]; caffeine [PMID 35688186]; carbamazepine [PMID 24752500]; cisplatin [PMID 27392435]; crocidolite asbestos [PMID 25351596, 29279043]; cyclosporin A [PMID 20106945, 25562108]; decabromodiphenyl ether [PMID 31675489]; diclofenac [PMID 24752500]; doxorubicin [PMID 29803840]; entinostat [PMID 27188386]; formaldehyde [PMID 23649840]; fulvestrant [PMID 31601247]; methapyrilene [PMID 30157460]; methyl methanesulfonate [PMID 23649840]; methylmercury chloride [PMID 28001369]; ozone [PMID 32699268, 35430440]; paracetamol [PMID 21420995, 29067470, 33387578]; sodium arsenite [PMID 28595984, 34032870]; sodium dichromate [PMID 17685462]; sulforaphane [PMID 26833863]; trichostatin A [PMID 24935251, 28542535]; valproic acid [PMID 19101580, 23179753, 24935251, 25192806, 25979313, 27188386 and 2 more]; volatile organic compound [PMID 32699268]; zearalenone [PMID 36828454].
ARHGAP26 is affected by zoledronic acid [PMID 24714768].
ARHGAP26 is in a complex with G3BP1; RORA.